Relations of Homo sapiens PLA2G2D in Comparative Toxicogenomics Database, through Pathway Commons

PLA2G2D is affected by N(alpha)-methyl-L-tryptophan [PMID 31054353]; Resveratrol [PMID 23557933]; aflatoxin B1 [PMID 27153756]; benzo[a]pyrene [PMID 27901495]; cadmium atom [PMID 35301059]; crocidolite asbestos [PMID 29523930]; hydrogen peroxide [PMID 21179406]; paracetamol [PMID 22230336, 33387578].